Reaction: D-proline betaine (MNXM149018) = L-proline betaine (MNXM18941)
Mass and charge balanced.
Compounds:
- D-proline betaine (MNXM149018; chebi:134398), C7H13NO2, charge 0, SMILES C[N+]1(C)CCC[C@@H]1C(=O)[O-]
- L-proline betaine (MNXM18941; chebi:35280), C7H13NO2, charge 0, SMILES C[N+]1(C)CCC[C@H]1C(=O)[O-]

The same reaction in each source database:
- KEGG: Stachydrine <=> D-Proline betaine
- MetaCyc: L-proline betaine <=> D-proline betaine
- Rhea: L-proline betaine = D-proline betaine
- ModelSEED: Stachydrine = (2R)-1,1-dimethylpyrrolidin-1-ium-2-carboxylate

Names: proline-betaine 2-epimerase; 4-hydroxyproline betaine 2-epimerase
EC numbers: 5.1.1.22 (4-hydroxyproline betaine 2-epimerase)
Source identifiers: KEGG R11631, MetaCyc RXN-15941, Rhea 51884, ModelSEED rxn40581
MetaNetX MNXR119729
